RHEA:52104: beta-galactoside alpha-(2,6)-sialyltransferase

Enzyme classification: EC 2.4.3.1, beta-galactoside alpha-(2,6)-sialyltransferase
Equation: a beta-D-galactoside + CMP-N-acetyl-beta-neuraminate = an N-acetyl-alpha-neuraminyl-(2->6)-beta-D-galactosyl derivative + CMP + H(+)
Left side:
- a beta-D-galactoside [β-D-galactoside]: CHEBI:28034; formula C6H11O6R, charge 0; SMILES [1*]O[C@@H]1O[C@H](CO)[C@H](O)[C@H](O)[C@H]1O
- CMP-N-acetyl-beta-neuraminate [CMP-N-acetyl-β-neuraminate(2−)]: CHEBI:57812; formula C20H29N4O16P, charge -2; SMILES CC(=O)N[C@H]1[C@H]([C@H](O)[C@H](O)CO)O[C@](OP(=O)([O-])OC[C@H]2O[C@@H](n3ccc(N)nc3=O)[C@H](O)[C@@H]2O)(C(=O)[O-])C[C@@H]1O
Right side:
- an N-acetyl-alpha-neuraminyl-(2->6)-beta-D-galactosyl derivative [N-acetyl-α-neuraminyl-(2→6)-β-D-galactoside(1−)]: CHEBI:136398; formula C17H27NO14R, charge -1; SMILES *O[C@@H]1O[C@H](CO[C@]2(C(=O)[O-])C[C@H](O)[C@@H](NC(C)=O)[C@H]([C@H](O)[C@H](O)CO)O2)[C@H](O)[C@H](O)[C@H]1O
- CMP [cytidine 5'-monophosphate(2−)]: CHEBI:60377; formula C9H12N3O8P, charge -2; SMILES Nc1ccn([C@@H]2O[C@H](COP(=O)([O-])[O-])[C@@H](O)[C@H]2O)c(=O)n1
- H(+) [hydron]: CHEBI:15378; formula H, charge 1; SMILES [H+]
Reaction SMILES (left to right): [1*]O[C@@H]1O[C@H](CO)[C@H](O)[C@H](O)[C@H]1O.[H][C@@]1([C@H](O)[C@H](O)CO)O[C@](OP(=O)([O-])OC[C@H]2O[C@@H](N3C=CC(N)=NC3=O)[C@H](O)[C@@H]2O)(C(=O)[O-])C[C@H](O)[C@H]1NC(C)=O>>*O[C@@H]1O[C@H](CO[C@]2(C(=O)[O-])C[C@H](O)[C@@H](NC(C)=O)[C@]([H])([C@H](O)[C@H](O)CO)O2)[C@H](O)[C@H](O)[C@H]1O.NC1=NC(=O)N([C@@H]2O[C@H](COP(=O)([O-])[O-])[C@@H](O)[C@H]2O)C=C1.[H+]
Status: approved, chemically balanced.
Gene Ontology function: GO:0003835 beta-galactoside alpha-2,6-sialyltransferase activity
Cross-references: MetaCyc RXN-18268
General form of 5 reaction(s):
- N-acetyllactosamine + CMP-N-acetyl-beta-neuraminate = N-acetyl-alpha-neuraminyl-(2->6)-beta-D-galactosyl-(1->4)-N-acetyl-beta-D-glucosamine + CMP + H(+) (RHEA:11836)
- a beta-D-Gal-(1->4)-beta-D-Glc-(1<->1)-Cer(d18:1(4E)) + CMP-N-acetyl-beta-neuraminate = N-acetyl-alpha-neuraminyl-(2->6)-beta-D-galactosyl-(1->4)-beta-D-glucosyl-(1<->1)-ceramide + CMP + H(+) (RHEA:21552)
- N(4)-{beta-D-Gal-(1->4)-beta-D-GlcNAc-(1->2)-[beta-D-Gal-(1->4)-beta-D-GlcNAc-(1->4)]-alpha-D-Man-(1->3)-[alpha-Neu5Ac-(2->3)-beta-D-Gal-(1->4)-beta-D-GlcNAc-(1->2)-[beta-D-Gal-(1->4)-beta-D-GlcNAc-(1->6)]-alpha-D-Man-(1->6)]-beta-D-Man-(1->4)-beta-D-GlcNAc-(1->4)-beta-D-GlcNAc}-L-asparaginyl-[protein] + CMP-N-acetyl-beta-neuraminate = N(4)-{alpha-Neu5Ac-(2->6)-beta-D-Gal-(1->4)-beta-D-GlcNAc-(1->2)-[beta-D-Gal-(1->4)-beta-D-GlcNAc-(1->4)]-alpha-D-Man-(1->3)-[alpha-Neu5Ac-(2->3)-beta-D-Gal-(1->4)-beta-D-GlcNAc-(1->2)-[beta-D-Gal-(1->4)-beta-D-GlcNAc-(1->6)]-alpha-D-Man-(1->6)]-beta-D-Man-(1->4)-beta-D-GlcNAc-(1->4)-beta-D-GlcNAc}-L-asparaginyl-[protein] + CMP + H(+) (RHEA:56268)
- a beta-D-galactosyl-(1->4)-N-acetyl-beta-D-6-sulfooxy-glucosaminyl derivative + CMP-N-acetyl-beta-neuraminate = an alpha-Neu5Ac-(2->6)-beta-D-Gal-(1->4)-beta-D-GlcNAc6S derivative + CMP + H(+) (RHEA:82903)
- an N(4)-{beta-D-Gal-(1->4)-beta-D-GlcNAc-(1->2)-alpha-D-Man-(1->3)-[beta-D-Gal-(1->4)-beta-D-GlcNAc-(1->2)-alpha-D-Man-(1->6)]-beta-D-Man-(1->4)-beta-D-GlcNAc-(1->4)-beta-D-GlcNAc}-L-asparaginyl-[protein] + CMP-N-acetyl-beta-neuraminate = an N(4)-{alpha-Neu5Ac-(2->6)-beta-D-Gal-(1->4)-beta-D-GlcNAc-(1->2)-alpha-D-Man-(1->3)-[beta-D-Gal-(1->4)-beta-D-GlcNAc-(1->2)-alpha-D-Man-(1->6)]-beta-D-Man-(1->4)-beta-D-GlcNAc-(1->4)-beta-D-GlcNAc}-L-asparaginyl-[protein] + CMP + H(+) (RHEA:82947)

Enzymes curated in Swiss-Prot (15 proteins, 11 organisms):
- Gallus gallus (Chicken): ST6GAL2, Beta-galactoside alpha-2,6-sialyltransferase 2 (Q701R0; by similarity); ST6GAL1, Beta-galactoside alpha-2,6-sialyltransferase 1 (Q92182; experimental; PMID:8307003)
- Homo sapiens (Human): ST6GAL1, Beta-galactoside alpha-2,6-sialyltransferase 1 (P15907; physiological direction left-to-right; experimental; PMID:21081508, PMID:23999306, PMID:25733881, PMID:36280670, PMID:37632720); ST6GAL2, Beta-galactoside alpha-2,6-sialyltransferase 2 (Q96JF0; experimental; PMID:12235148, PMID:12603328, PMID:16439063)
- Mus musculus (Mouse): St6gal1, Beta-galactoside alpha-2,6-sialyltransferase 1 (Q64685; physiological direction left-to-right; experimental; PMID:22039275); St6gal2, Beta-galactoside alpha-2,6-sialyltransferase 2 (Q76K27; experimental; PMID:12966079)
- Photobacterium damselae: bst, Beta-galactoside alpha2,6-sialyltransferase (O66375; experimental; PMID:35872821)
- Rattus norvegicus (Rat): St6gal1, Beta-galactoside alpha-2,6-sialyltransferase 1 (P13721; physiological direction left-to-right; experimental; PMID:11278697, PMID:24155237, PMID:3121604); St6gal2, Beta-galactoside alpha-2,6-sialyltransferase 2 (Q701R3; by similarity)
- Bos taurus (Bovine): ST6GAL2, Beta-galactoside alpha-2,6-sialyltransferase 2 (A5D7T4; by similarity)
- Danio rerio (Zebrafish) (Brachydanio rerio): st6gal2, Beta-galactoside alpha-2,6-sialyltransferase 2 (Q701R2; by similarity)
- Oryzias latipes (Japanese rice fish) (Japanese killifish): st6gal2, Beta-galactoside alpha-2,6-sialyltransferase 2 (Q5K027; by similarity)
- Pan troglodytes (Chimpanzee): ST6GAL2, Beta-galactoside alpha-2,6-sialyltransferase 2 (Q701R4; by similarity)
- Takifugu rubripes (Japanese pufferfish) (Fugu rubripes): st6gal2, Beta-galactoside alpha-2,6-sialyltransferase 2 (Q5QQ37; by similarity)
- Xenopus tropicalis (Western clawed frog) (Silurana tropicalis): st6gal2, Beta-galactoside alpha-2,6-sialyltransferase 2 (Q701R1; by similarity)

Literature: PMID:12235148, PMID:7829476, PMID:4313609, PMID:2460092, PMID:4723915, PMID:5726897, PMID:3121604, PMID:12603328, PMID:21081508, PMID:16439063, PMID:849933, PMID:23999306, PMID:12966079, PMID:849932, PMID:6366476
